Mercury
Rattus, Comparative Toxicogenomics Database, MeSH D008628

Mercury results in increased expression of:
- MT1A, MT2A, MT3 (PMID 15138662)

Mercury results in increased expression of protein:
- MT1A, MT2A, MT3 (PMID 12491035)

Interactions in context:
- [Lead co-treated with Aluminum co-treated with Mercury co-treated with Manganese] results in increased expression of HMOX1 protein (PMID 36220500)
- Selenium inhibits the reaction [[Lead co-treated with Aluminum co-treated with Mercury co-treated with Manganese] results in increased expression of HMOX1 protein] (PMID 36220500)
- [Zinc co-treated with Selenium] inhibits the reaction [[Lead co-treated with Aluminum co-treated with Mercury co-treated with Manganese] results in increased expression of HMOX1 protein] (PMID 36220500)
- Zinc inhibits the reaction [[Lead co-treated with Aluminum co-treated with Mercury co-treated with Manganese] results in increased expression of HMOX1 protein] (PMID 36220500)
- [Lead co-treated with Aluminum co-treated with Mercury co-treated with Manganese] results in increased expression of IL6 protein (PMID 36220500)
- Selenium inhibits the reaction [[Lead co-treated with Aluminum co-treated with Mercury co-treated with Manganese] results in increased expression of IL6 protein] (PMID 36220500)
- [Zinc co-treated with Selenium] inhibits the reaction [[Lead co-treated with Aluminum co-treated with Mercury co-treated with Manganese] results in increased expression of IL6 protein] (PMID 36220500)
- Zinc inhibits the reaction [[Lead co-treated with Aluminum co-treated with Mercury co-treated with Manganese] results in increased expression of IL6 protein] (PMID 36220500)
- [Lead co-treated with Aluminum co-treated with Mercury co-treated with Manganese] results in increased expression of NFE2L2 protein (PMID 36220500)
- Selenium inhibits the reaction [[Lead co-treated with Aluminum co-treated with Mercury co-treated with Manganese] results in increased expression of NFE2L2 protein] (PMID 36220500)
- [Zinc co-treated with Selenium] inhibits the reaction [[Lead co-treated with Aluminum co-treated with Mercury co-treated with Manganese] results in increased expression of NFE2L2 protein] (PMID 36220500)
- Zinc inhibits the reaction [[Lead co-treated with Aluminum co-treated with Mercury co-treated with Manganese] results in increased expression of NFE2L2 protein] (PMID 36220500)
- [Lead co-treated with Aluminum co-treated with Mercury co-treated with Manganese] results in increased expression of RELA protein (PMID 36220500)
- Selenium inhibits the reaction [[Lead co-treated with Aluminum co-treated with Mercury co-treated with Manganese] results in increased expression of RELA protein] (PMID 36220500)
- [Zinc co-treated with Selenium] inhibits the reaction [[Lead co-treated with Aluminum co-treated with Mercury co-treated with Manganese] results in increased expression of RELA protein] (PMID 36220500)
- Zinc inhibits the reaction [[Lead co-treated with Aluminum co-treated with Mercury co-treated with Manganese] results in increased expression of RELA protein] (PMID 36220500)
- [Lead co-treated with Aluminum co-treated with Mercury co-treated with Manganese] results in decreased expression of and results in decreased activity of SOD1 protein (PMID 36220500)
- [Selenium co-treated with Zinc] inhibits the reaction [[Lead co-treated with Aluminum co-treated with Mercury co-treated with Manganese] results in decreased expression of and results in decreased activity of SOD1 protein] (PMID 36220500)
- Selenium inhibits the reaction [[Lead co-treated with Aluminum co-treated with Mercury co-treated with Manganese] results in decreased expression of and results in decreased activity of SOD1 protein] (PMID 36220500)
- Zinc inhibits the reaction [[Lead co-treated with Aluminum co-treated with Mercury co-treated with Manganese] results in decreased expression of and results in decreased activity of SOD1 protein] (PMID 36220500)
- [Lead co-treated with Aluminum co-treated with Mercury co-treated with Manganese] results in increased expression of TNF protein (PMID 36220500)
- Selenium inhibits the reaction [[Lead co-treated with Aluminum co-treated with Mercury co-treated with Manganese] results in increased expression of TNF protein] (PMID 36220500)
- [Zinc co-treated with Selenium] inhibits the reaction [[Lead co-treated with Aluminum co-treated with Mercury co-treated with Manganese] results in increased expression of TNF protein] (PMID 36220500)
- Zinc inhibits the reaction [[Lead co-treated with Aluminum co-treated with Mercury co-treated with Manganese] results in increased expression of TNF protein] (PMID 36220500)

Effects on cell and tissue processes:
- [Lead co-treated with Aluminum co-treated with Mercury co-treated with Manganese] results in increased positive regulation of lymphocyte migration, in Liver (PMID 36220500)
- Selenium inhibits the reaction [[Lead co-treated with Aluminum co-treated with Mercury co-treated with Manganese] results in increased positive regulation of lymphocyte migration], in Liver (PMID 36220500)
- [Zinc co-treated with Selenium] inhibits the reaction [[Lead co-treated with Aluminum co-treated with Mercury co-treated with Manganese] results in increased positive regulation of lymphocyte migration], in Liver (PMID 36220500)
- Zinc inhibits the reaction [[Lead co-treated with Aluminum co-treated with Mercury co-treated with Manganese] results in increased positive regulation of lymphocyte migration], in Liver (PMID 36220500)
